# Phloem_parenchyma, seedling

Organism: Zea mays
Source: GreenCells
Tissue: seedling

Published markers (3):
- Zm00001d023673:  -; https://doi.org/10.1016/j.cell.2021.04.014
- Zm00001d049252:  -; https://doi.org/10.1016/j.cell.2021.04.014
- Zm00001d049540:  -; https://doi.org/10.1016/j.cell.2021.04.014
